KEGG pathway of apoptosis.Notes: The red-colored genes are differentially expressed genes enriched in the pathway in the study
Identification of the anticancer effects of a novel proteasome inhibitor, ixazomib, on colorectal cancer using a combined method of microarray and bioinformatics analysis. Qiaowei Fan, et al. Onco Targets Ther. 2017;10:3591-3606. PMC5530849, F4

The KEGG pathway of apoptosis.Notes: The red-colored genes are differentially expressed genes enriched in the pathway in the study. Copyright ©2000. Reproduced from KEGG. Kanehisa M, Goto S. KEGG: kyoto encyclopedia of genes and genomes. Nucleic Acids Res. 2000;28(1):27–30.Abbreviations: ADP, adenosine diphosphate; CTLs, cytotoxic T lymphocytes; KEGG, Kyoto Encyclopedia of Genes and Genomes; MOMP, mitochondrial outer membrane permeabilization; NF-κB, nuclear factor-κB; NK, natural killer.

Text mining of the figure suggests these Homo sapiens genes: TRAF2, CA1, CAD, PACD, TRADD, FAS, GNE, HRK, NGF
